Reaction: dinoflagellate luciferin + O2 = dinoflagellate oxyluciferin + hnu + H2O
Not balanced or not checked.
Compounds:
- dinoflagellate luciferin (MNXM1371760; metacycM:CPD-13067), C33H40N4O6, charge -2, SMILES C=CC1=C(C)C(=O)NC1CC1=C(C)C(CC)=C(CC2=C(C)C3C(=O)C/C(=C4\N[C@H](C(=O)[O-])[C@@H](C)[C@@H]4CCC(=O)[O-])C3N2)N1
- O2 (MNXM735438; chebi:15379), O2, charge 0, SMILES O=O
- dinoflagellate oxyluciferin (MNXM1371782; metacycM:CPD-13068), C33H38N4O7, charge -2, SMILES C=CC1=C(C)C(=O)NC1CC1=C(C)C(CC)=C(CC2=C(C)C3C(=O)C(=O)/C(=C4\N[C@H](C(=O)[O-])[C@@H](C)[C@@H]4CCC(=O)[O-])C3N2)N1
- hnu (MNXM517; chebi:30212)
- H2O (WATER; mnx:WATER), H2O, charge 0, SMILES [H]O[H]

The same reaction in each source database:
- MetaCyc: dinoflagellate luciferin + dioxygen => dinoflagellate oxyluciferin + H2O + hν

Names: dinoflagellate luciferase
EC numbers: 1.13.12.18 (dinoflagellate luciferase)
Source identifiers: MetaCyc RXN-12115
MetaNetX MNXR117351
